methylphosphonate degradation I (PW002065)

Organism: Escherichia coli K-12 MG1655
Source: ECMDB

Proteins:
Alpha-D-ribose 1-methylphosphonate 5-phosphate C-P lyase (phnJ, b4098, P16688); Alpha-D-ribose 1-methylphosphonate 5-triphosphate diphosphatase (phnM, b4095, P16689); Alpha-D-ribose 1-methylphosphonate 5-triphosphate synthase subunit PhnG (phnG, b4101, P16685); Alpha-D-ribose 1-methylphosphonate 5-triphosphate synthase subunit PhnH (phnH, b4100, P16686); Alpha-D-ribose 1-methylphosphonate 5-triphosphate synthase subunit PhnI (phnI, b4099, P16687); Alpha-D-ribose 1-methylphosphonate 5-triphosphate synthase subunit PhnL (phnL, b4096, P16679); Phosphoribosyl 1,2-cyclic phosphodiesterase (phnP, b4092, P16692)

Metabolites:
Adenine; Adenosine triphosphate; Hydrogen ion; Methane; Methylphosphonate; Ribose 1,5-bisphosphate; Water; alpha-D-Ribose 1,2-cyclic phosphate 5-phosphate; alpha-D-Ribose 1-methylphosphonate 5-phosphate; alpha-D-Ribose 1-methylphosphonate 5-triphosphate

Reactions of these enzymes among the pathway's metabolites:
1. Water <=> Ribose 1,5-bisphosphate (R10205); enzyme: Phosphoribosyl 1,2-cyclic phosphodiesterase (phnP)